(acetamidomethyl)phosphonate (cpd35393) in ModelSEED biochemistry

formula C3H7NO4P, charge -1, mass 152.066; SMILES CC(=O)NCP(=O)([O-])O; InChIKey FDNUAHPLMXZWLS-UHFFFAOYSA-M

Synonyms: 2-(acetamidomethyl)phosphonic acid mono-anion; 2-N-acetamidomethylphosphonate; hydrogen (acetamidomethyl)phosphonate; hydrogen acetamidomethylphosphonate

MetaCyc CPD0-2518; ChEBI 134093

Formed in:
- Acetyl-CoA + AMPA => CoA + (acetamidomethyl)phosphonate (rxn43922)
Consumed in:
- ATP + (acetamidomethyl)phosphonate => Adenine + 5-triphospho-alpha-D-ribosyl-1-(2-N-acetamidomethylphosphonate) (rxn44549, EC 2.7.8.37)